hsa-miR-3620-5p
Organism: Homo sapiens
Identifier: MIMAT0022967

Regulation collected from pathway and interaction resources:
- NFKB1 (Nuclear factor NF-kappa-B p105 subunit) represses transcription of hsa-miR-3620-5p [TransmiR; PMID 24418602]